ZM 241385
Rattus norvegicus, Comparative Toxicogenomics Database, MeSH C097270

ZM 241385 binds to protein:
- Adora2a (PMID 21210664)

Interactions in context:
- [ZM 241385 binds to ADORA2A protein] which results in decreased susceptibility to Rotenone (PMID 19416678)
- ZM 241385 binds to and results in decreased activity of ADORA2A protein (PMID 16601261, 16616212, 18313046)
- [ZM 241385 binds to and results in decreased activity of ADORA2A protein] which results in decreased susceptibility to alpha-Amino-3-hydroxy-5-methyl-4-isoxazolepropionic Acid (PMID 16601261)
- ZM 241385 inhibits the reaction [ADORA2A protein results in increased susceptibility to Acetylcholine] (PMID 16616212)
- ZM 241385 inhibits the reaction [alpha-Amino-3-hydroxy-5-methyl-4-isoxazolepropionic Acid results in increased activity of ADORA2A protein] (PMID 16601261)
- ZM 241385 inhibits the reaction [Rotenone results in increased activity of CASP3 protein] (PMID 34042043)
- ZM 241385 inhibits the reaction [cordycepin results in increased cleavage of CASP7 protein] (PMID 24704558)
- ZM 241385 inhibits the reaction [Rotenone results in increased expression of IL6 protein] (PMID 34042043)
- ZM 241385 inhibits the reaction [cordycepin results in increased cleavage of PARP1 protein] (PMID 24704558)
- [conotoxin AuIB co-treated with triethyl-(beta-4-stilbenoxyethyl)ammonium co-treated with ZM 241385] inhibits the reaction [imidacloprid promotes the reaction [Nicotine results in increased expression of TH mRNA]] (PMID 29246838)
- [conotoxin AuIB co-treated with triethyl-(beta-4-stilbenoxyethyl)ammonium co-treated with ZM 241385] inhibits the reaction [imidacloprid results in increased expression of TH mRNA] (PMID 29246838)
- [conotoxin AuIB co-treated with triethyl-(beta-4-stilbenoxyethyl)ammonium co-treated with ZM 241385] inhibits the reaction [Nicotine results in increased expression of TH mRNA] (PMID 29246838)
- ZM 241385 inhibits the reaction [imidacloprid promotes the reaction [Nicotine results in increased expression of TH mRNA]] (PMID 29246838)
- ZM 241385 inhibits the reaction [imidacloprid results in increased expression of TH mRNA] (PMID 29246838)
- ZM 241385 inhibits the reaction [Nicotine results in increased expression of TH mRNA] (PMID 29246838)
- ZM 241385 inhibits the reaction [Modafinil results in increased expression of TNFSF11 mRNA] (PMID 29649498)
- ZM 241385 inhibits the reaction [Modafinil results in increased expression of TNFSF11 protein] (PMID 29649498)
- ZM 241385 inhibits the reaction [cordycepin results in increased phosphorylation of and results in increased expression of TP53 protein] (PMID 24704558)

Effects on cell and tissue processes:
- ZM 241385 inhibits the reaction [cordycepin results in increased apoptotic process], in Neuroglia, Cell Line, Tumor (PMID 24704558)
- ZM 241385 inhibits the reaction [Modafinil results in increased cAMP biosynthetic process], in Osteoblasts, Cells, Cultured (PMID 29649498)
- ZM 241385 inhibits the reaction [[Rotenone affects detection of oxidative stress] which results in decreased abundance of Glutathione], in Brain (PMID 34042043)
- ZM 241385 inhibits the reaction [[Rotenone affects detection of oxidative stress] which results in decreased superoxide dismutase activity], in Brain (PMID 34042043)
- ZM 241385 inhibits the reaction [[Rotenone affects detection of oxidative stress] which results in increased abundance of Malondialdehyde], in Brain (PMID 34042043)
- ZM 241385 inhibits the reaction [[Rotenone affects detection of oxidative stress] which results in increased abundance of Nitric Oxide], in Brain (PMID 34042043)
- ZM 241385 inhibits the reaction [Rotenone results in increased DNA catabolic process, endonucleolytic], in Brain (PMID 34042043)
- ZM 241385 inhibits the reaction [[Rotenone affects dopamine metabolic process] which results in decreased abundance of Dopamine], in Brain (PMID 34042043)
- ZM 241385 inhibits the reaction [2-(4-(2-carboxyethyl)phenethylamino)-5'-N-ethylcarboxamidoadenosine promotes the reaction [2-chloro-5-hydroxyphenylglycine inhibits the reaction [Quinpirole results in decreased gamma-aminobutyric acid biosynthetic process]]], in Basal Ganglia (PMID 27127992)
- ZM 241385 inhibits the reaction [2-(4-(2-carboxyethyl)phenethylamino)-5'-N-ethylcarboxamidoadenosine promotes the reaction [2-chloro-5-hydroxyphenylglycine inhibits the reaction [Quinpirole results in decreased glutamate biosynthetic process]]], in Basal Ganglia (PMID 27127992)
- ZM 241385 inhibits the reaction [(3R)-((2,3-dihydro-5-methyl-3-((4-morpholinyl)methyl)pyrrolo-(1,2,3-de)-1,4-benzoxazin-6-yl)(1-naphthalenyl))methanone inhibits the reaction [Potassium Chloride results in increased glutamate secretion, neurotransmission]], in Corpus Striatum, Synaptosomes (PMID 26526685)
- ZM 241385 inhibits the reaction [ADORA2A protein promotes the reaction [Potassium Chloride results in increased glutamate secretion, neurotransmission]], in Corpus Striatum, Synaptosomes (PMID 26526685)
- ZM 241385 inhibits the reaction [Rotenone results in decreased lactate dehydrogenase activity], in Brain (PMID 34042043)
- ZM 241385 inhibits the reaction [[Rotenone affects norepinephrine metabolic process] which results in decreased abundance of Norepinephrine], in Brain (PMID 34042043)
- ZM 241385 inhibits the reaction [Modafinil results in increased positive regulation of alkaline phosphatase activity], in Osteoblasts, Cells, Cultured (PMID 29649498)
- ZM 241385 inhibits the reaction [[Rotenone affects serotonin metabolic process] which results in decreased abundance of Serotonin], in Brain (PMID 34042043)
- ZM 241385 inhibits the reaction [Rotenone results in decreased succinate dehydrogenase (ubiquinone) activity], in Brain (PMID 34042043)
- ZM 241385 inhibits the reaction [Rotenone results in decreased superoxide dismutase activity], in Brain (PMID 34042043)
- ZM 241385 inhibits the reaction [(3R)-((2,3-dihydro-5-methyl-3-((4-morpholinyl)methyl)pyrrolo-(1,2,3-de)-1,4-benzoxazin-6-yl)(1-naphthalenyl))methanone results in decreased synaptic signaling], in Brain (PMID 26526685)
